Causal activity model. Organism: Danio rerio.

1. activity of apoc2 [PMID 29615667]
   is causally upstream of or within definitive hemopoiesis [PMID 29615667]

2. activity of lpla [PMID 29615667]
   is causally upstream of or within definitive hemopoiesis [PMID 29615667]

Gene products: apoc2, lpla

Model: ZDB-PUB-180405-10 - lipoprotein lipase regulation of hematopoietic stem progenitor cell maintenance